alcohol dehydrogenase (class V) (EC 1.1.1.1): catalytic mechanism

To date, all known attempts to isolate and characterize mammalian class V alcohol dehydrogenase, a member of the large zinc-dependent ADH protein family, at the protein level have failed. Suggesting that the class V ADH protein is not stable in a non-cellular environment (unlike most other ADH proteins). Members of this protein family are all involved in the general metabolism of alcohols and aldehydes.
Reference protein: Alcohol dehydrogenase 6, ADH6 (P28332) of Homo sapiens (Human)
Reaction: primary alcohol (CHEBI:15734) + NAD(1-) (CHEBI:57540) => aldehyde (CHEBI:17478) + hydron (CHEBI:15378) + NADH(2-) (CHEBI:57945)

Mechanism proposal 1 (rating 2 of 3): Specifics of the mechanism are not yet known, save via homology to other zinc-dependent alcohol dehydrogenases. It is likely that Lys52 acts as the general acid/base in the unique catalytic triad.
Step 1. 
References: Computational studies of human class V alcohol dehydrogenase - the odd sibling (PMID:27455956)

Catalytic residues:
- Cys102: metal ligand
- Met51: electrostatic stabiliser, modifies pKa
- Cys105: metal ligand
- Cys47: metal ligand
- Cys113: metal ligand
- His69: metal ligand
- Cys99: metal ligand
- Cys175: metal ligand
- Lys52: proton shuttle (general acid/base)
- Glu50: electrostatic stabiliser, modifies pKa
